Reduction, Eggshell thickness leads to N/A, Reproductive failure
Key event relationship 123, AOP-Wiki
Upstream event: Reduction, Eggshell thickness
Downstream event: N/A, Reproductive failure

Part of:
- Cyclooxygenase inhibition leading reproductive failure (AOP 28)